UDP-N-acetyl-D-galactosamine + Lactosylceramide <=> UDP + GA2
KEGG reaction R05938

Equation:
UDP-N-acetyl-D-galactosamine + Lactosylceramide <=> UDP + GA2

Pathways:
  Glycosphingolipid biosynthesis - ganglio series (map00604)
  Metabolic pathways (map01100)

Enzymes:
  (N-acetylneuraminyl)-galactosylglucosylceramide N-acetylgalactosaminyltransferase (EC 2.4.1.92)

Orthologs:
  (N-Acetylneuraminyl)-galactosylglucosylceramide N-acetylgalactosaminyltransferase (B4GALNT1, GALGT, K00725): human B4GALNT1

Comment:
  Same as: R03490
